Pathway figure: JAM-A signals through the Hippo pathway to regulate intestinal epithelial proliferation
Paper: JAM-A signals through the Hippo pathway to regulate intestinal epithelial proliferation. Shuling Fan, et al. iScience. 2022 May 20;25(5):104316. PMC9114518, F6
Automatic matches of the figure's words to Homo sapiens gene names (unchecked): F11R, DLL1, NF2, TJP2, LATS1, LATS2, YAP1, TEAD1, TEAD2, TEAD3, TEAD4, RUNX1, MECOM

Caption: Model of JAM-A regulation of Hippo pathway signaling through extracellular adhesive interactionsJAM-A senses cell-cell contacts through dimerization at the TJ, resulting in outside-in signaling that triggers changes in the intracellular JAM-A scaffold complex. These changes likely affect JAM-A cytoplasmic contacts mediated through its PDZ-binding motif with ZO-2. This interaction recruits TJ scaffold proteins that can facilitate interaction between NF2 and LATS1. The formation of this complex will activate Hippo core kinases, including LATS1, to mediate downstream Hippo signaling in which YAP is phosphorylated and subsequently sequestered by 14-3-3 in the cytoplasm. This results in decreased YAP target gene transcription and suppression of proliferation (Left panel).When JAM-A is unable to dimerize, as in the case of the JAM-A-DL1 mutant, this signaling is lost. Subsequently, NF2 and LATS1 fail to be recruited to the TJ to activate Hippo signaling. Thus, YAP remains active, translocating to the nucleus, and interacts with TEAD to promote transcription of its pro-proliferative target genes, including EVI1 (Right panel).
